# Partitiviridae putative coat protein
KEGG ortholog K27039
